Organism: Homo sapiens

Steps, following the curated links (steps without a link are placed after those that make their inputs):

Step 1: SARS-CoV-1 3a binds RIPK1:RIPK3 oligomer
Severe acute respiratory syndrome-associated coronavirus type 1 (SARS-CoV-1) 3a protein was shown to interact with receptor interacting protein kinase 3 (RIPK3) by immunoprecipitation analysis upon co-expression of viral 3a and RIPK3 in human embryonic kidney 293 (HEK293) cells (Yue Y et al. 2018). Mapping of the interaction between RIPK3 and 3a showed that the kinase domain of RIPK3 (1–326) interacted with SARS-CoV-1 3a, but that the RIP homotypic interaction motif (RHIM) containing C-terminus (327–518) interacted very weakly. Time-lapse confocal microscopy using Cherry-tagged RIP3 in HeLa cells expressing SARS-CoV-1 3a-GFP showed that expression of RIPK3 drives cell death in the presence of SARS 3a. Further, RIPK3-induced oligomerization of SARS-CoV-1 3a (studied with the oligomerization-deficient viral 3a-flag C133A mutant) helped drive necrotic cell death in RIPK3-expressing HEK293, HeLa and 5-Aza-2′-deoxycytidine (5-AD)-treated human alveolar epithelial A549 cells (Yue Y et al. 2018). The A549 cell line is resistant to the traditional necroptotic stimuli, but treatment with hypomethylating agents such as 5-AD induced RIPK3 expression (Yue Y et al. 2018). The results of the study suggest that SARS-Cov-1 3a does not induce cell death in the absence of RIPK3, but induces significant oligomerization-dependent death in the presence of endogenous RIPK3. (Yue Y et al. 2018).
During tumor necrosis factor (TNF)-induced necroptosis, RIPK3 and RIPK1 associate with each other through their RHIM domains into heteromeric RIPK1:RIPK3 complexes that further polymerize into filamentous β-amyloid structures promoting the activation of RIPK3 kinase (Cho Y et al. 2009; Li J et al. 2012). Functionally active RIPK3 activates mixed-lineage kinase domain-like pseudokinase (MLKL), the membrane-disrupting effector of programmed necrosis (Sun L et al. 2012; Murphy JM et al. 2013; Wang H et al. 2014). Other RHIM-containing proteins, such as the TLR3/TLR4 adaptor TRIF (also known as TICAM1) and the DNA sensor DAI/ZBP can form the necroptotic signaling platforms to support activation of RIPK3 and its interaction with MLKL (Kaiser W et al. 2013; Lin J et al. 2016).
This Reactome event shows a scaffolding role of RIPK3 bound to RIPK1 in supporting the formation of SARS-CoV-1 3a oligomers.
Inputs: RIP1:RIP3 oligomer + 4 Protein 3a
Outputs: SARS-CoV-1 3a:(RIPK1:RIPK3) oligomer
Compartment: cytosol
Where:
  Protein 3a: with O-glycosyl-L-threonine
  SARS-CoV-1 3a:(RIPK1:RIPK3) oligomer = complex of RIP1:RIP3 oligomer, 4 Protein 3a
PMID: 19524513, 22265413, 30185776, 27819681, 24019532, 24703947, 24012422, 22817896
Follows, from another pathway: Endocytosis of protein 3a; RIPK1:RIPK3 oligomerizes to form amyloid-like fibrils
Followed by: step 2

Step 2: SARS-CoV-1 3a oligomerizes
Receptor interacting serine/threonine protein kinase 3 (RIPK3) was found to induce oligomerization of severe acute respiratory syndrome-associated coronavirus type 1 (SARS-CoV-1) 3a (studied with the oligomerization-deficient viral 3a-flag C133A mutant) in human embryonic kidney 293 (HEK293) that do not express endogenous RIPK3 or MLKL, after co-transfection of viral 3a and RIPK3 (Yue Y et al. 2018). RIPK3-induced oligomerization of viral 3a helped drive necrotic cell death in RIPK3-expressing HEK293 and 5-Aza-2′-deoxycytidine (5-AD)-treated human alveolar epithelial A549 cells (Yue Y et al. 2018). The A549 cell line is resistant to the traditional necroptotic stimuli, but treatment with hypomethylating agents such as 5-AD induced RIPK3 expression (Yue Y et al. 2018). The results of the study suggest that SARS-Cov-1 3a does not induce cell death in the absence of RIPK3, but induces significant oligomerization-dependent death in the presence of endogenous RIPK3. (Yue Y et al. 2018). RIPK3 kinase activity was dispensable for the RIPK3-driven oligomerization of 3a (Yue Y et al. 2018). Further, a disulfide bond formation at cysteine-133 was found to mediate the oligomerization of 3a (Lu W et al. 2006) and the addition of DTT to cell lysates from HEK293 cells after co-transfection of viral 3a and RIPK3 completely erased the oligomerization 3a, confirming its disulfide bond dependence (Yue Y et al. 2018). SARS-CoV-1 3a formed homodimer and homotetramer complexes in 3a-cDNA-transfected HEK 293 cells (Lu W et al. 2006). The tetrameric pattern is a very common feature of a protein involved in ion channel formation (Shi N et al. 2006).
Inputs: SARS-CoV-1 3a:(RIPK1:RIPK3) oligomer
Outputs: 3a tetramer:(RIPK1:RIPK3) oligomer
Compartment: cytosol
Where:
  3a tetramer:(RIPK1:RIPK3) oligomer = complex of RIP1:RIP3 oligomer, O-glycosyl 3a tetramer
  O-glycosyl 3a tetramer = complex of 4 Protein 3a
PMID: 30185776, 16894145, 16467789
Followed by: step 3

Step 3: SARS-CoV-1 3a binds the lysosomal membrane
Severe acute respiratory syndrome-associated coronavirus type 1 (SARS-CoV-1) open reading frame-3a has been implicated in host cell death pathways. Receptor interacting serine/threonine protein kinase 3 (RIPK3) was found to induce oligomerization of SARS-CoV-1 3a after co-transfection of viral 3a and RIPK3 in human embryonic kidney 293 (HEK293) that do not express endogenous RIPK3 or MLKL (Yue Y et al. 2018). Confocal imaging showed that co-expressed SARS-CoV-1 3a and RIPK3 co-localized with lysosomal-associated membrane protein 1 (LAMP1) in HeLa cells (Yue Y et al. 2018). Quantification of colocalization revealed that 3a likely targets RIPK3 to lysosomes. Further, a lysosomal galectin puncta assay showed that SARS-CoV-1 3a caused lysosomal membrane permeabilization. In addition, the SARS-CoV-1 3a-mediated release of cathepsins from lysosomes in HEK293 cells (Yue Y et al. 2018). Thus, RIPK3 is thought to induce oligomerization of SARS-CoV-1 3a, which facilitates membrane insertion and ion channel functionality of SARS-CoV-1 3a (Yue Y et al. 2018).
Inputs: 3a tetramer:(RIPK1:RIPK3) oligomer [cytosol]
Outputs: 3a tetramer:(RIPK1:RIPK3) oligomer [lysosomal membrane]
PMID: 30185776

Step 4: HSV1 RIR1 binds RIPK1
Necroptosis complements apoptosis as a host defense pathway to stop virus infection. During infection in human cells, herpes simplex virus (HSV)-1 and HSV-2 modulate cell death pathways using the large subunit (R1) of viral ribonucleotide reductase (RIR1 or UL39) (Dufour F et al. 2011; Guo H et al. 2015; Yu X et al. 2016; Ali M et al.2019). The N-terminal region of RIR1 protein carrying the RIP homotypic interaction motif (RHIM)-like element is sufficient for RHIM-dependent interaction with receptor‐interacting protein kinase 1 (RIPK1) and receptor‐interacting protein kinase 3 (RIPK3) thus inhibiting the interaction between RIPK1 and RIPK3 (Guo H et al. 2015; Yu X et al. 2015). An intact RHIM is required for the interaction between RIPK1 and RIPK3 that occurs downstream of tumour necrosis factor receptor 1 (TNFR1) activation during the programmed cell death response known as necroptosis (Sun X et al. 2002). In addition, the large carboxyl-terminal region of HSV RIR1 protein mediates the binding to caspase 8 (CASP8) (Dufour F et al. 2011; Guo H et al. 2015). HSV RIR1 is thought to block necroptosis in infected human cells by interactions with RIPK1, RIPK3 and CASP8 (Guo H et al. 2015; Mocarski ES et al. 2015).
Inputs: RIPK1 + RIR1(1-1137)
Outputs: HSV1 RIR1:RIPK1
Compartment: cytosol
Where:
  HSV1 RIR1:RIPK1 = complex of RIPK1, RIR1(1-1137)
PMID: 30504227, 25674983, 25819165, 11734559, 21107701, 26559832

Step 5: HCMV UL36 binds MLKL
Human cytomegalovirus (HCMV) protein pUL36 was found to bind mixed lineage kinase domain-like protein (MLKL) and target MLKL for degradation in HCMV-infected TERT-immortalized primary human fetal foreskin fibroblasts (HFFF-TERTs) (Fletcher-Etherington A et al. 2020). Furthermore, mutation of pUL36 Cys131 abrogated MLKL degradation and restored necroptosis in HFFF-TERTs. The same residue was also required for pUL36-mediated inhibition of apoptosis by preventing proteolytic activation of procaspase-8, suggesting that pUL36 acts as a multifunctional inhibitor of both apoptotic and necroptotic cell death (Fletcher-Etherington A et al. 2020; Skaletskaya A et al. 2001).
Inputs: UL36 + MLKL
Outputs: MLKL:UL36
Compartment: cytosol
Where:
  MLKL:UL36 = complex of UL36, MLKL
PMID: 11427719, 32690704

Step 6: Viral serpin blocks caspase-8 activity
SPI-2/CrmA (cytokine response modifier A) is a poxvirus gene product with homology to members of the serpin (serine protease inhibitor) superfamily. Cowpox virus-derived and vaccinia virus-derived CrmA cDNAs transfected into cells inhibit apoptosis induced by Fas-ligation and activation of TNFR1 (Tewari M and Dixit VM 1995; Miura M et al, 1995; Kettle S et al. 1997). Cowpox virus-derived CrmA was shown to selectively inhibit caspases in Fas-mediated apoptosis, showing the highest affinity for interleukin-1 beta-converting enzyme (ICE) and a similarly high affinity for caspase-8, Ki = 0.95 nM (Zhou Q et al. 1997).
Inputs: viral serpins + active caspase-8
Outputs: active caspase-8:viral CRMA/SPI-2
Compartment: cytosol
Where:
  viral serpins = any of B13R (OPG199), CRMA (OPG199)
  active caspase-8 = complex of 2 Caspase-8 dimer
  Caspase-8 dimer = complex of CASP8(385-479), CASP8(217-374)
  active caspase-8:viral CRMA/SPI-2 = complex of viral serpins, active caspase-8
PMID: 7667287, 9065443, 9049422, 7531702
Follows, from another pathway: Caspase-8 processing in the DISC

Step 7: NS1 binds MLKL
Co-immunoprecipitation assays in influenza A virus (IAV)-infected human leukemia monocytic THP1 cell, as well as NS1-transfected human embryonic kidney (HEK293) cells showed that viral NS1 interacts with mixed-lineage kinase domain-like protein (MLKL) in an RNA-dependent manner (Gaba A et al. 2019). The second brace helix of MLKL is responsible for interacting with NS1 (Gaba A et al. 2019). The interaction of NS1 with MLKL is thought to increased MLKL membrane translocation. Moreover, the MLKL:NS1 interaction enhanced NLRP3 inflammasome activation and increases IL-1β processing and secretion (Gaba A et al. 2019).
Inputs: NS1 dimer + MLKL
Outputs: NS1:MLKL
Compartment: cytosol
Where:
  NS1 dimer = complex of 2 NS1
  NS1:MLKL = complex of NS1 dimer, MLKL
PMID: 30355688
Follows, from another pathway: Viral Protein Synthesis

Step 8: HSV1 RIR1 binds CASP8
During infection in human cells, herpes simplex virus 1 (HSV1) and HSV2 modulate cell death pathways using the large subunit (R1) of viral ribonucleotide reductase (RIR1 or UL39) proteins (Dufour F et al. 2011; Guo H et al. 2015; Yu X et al. 2016; Ali M et al. 2019). The HSV1 and HSV2 RIR1 proteins suppress death receptor-dependent apoptosis by interacting with death effector domains of caspase 8 (CASP8) via a conserved C-terminal ribonucleotide reductase (RNR) domain (Dufour F et al. 2011). The ability of HSV1 RIR1 and HSV2 RIR1 to bind CASP8 is integral to their suppression activity against necroptosis in human cells. Necroptosis complements apoptosis as a host defense pathway to stop virus infection and is mediated by the interaction between receptor‐interacting protein kinase 1 (RIPK1) and RIPK3 that occurs downstream of tumor necrosis factor receptor 1 (TNFR1) activation during the programmed cell death response (Sun X et al. 2002). The N-terminal region of HSV1 and HSV2 RIR1 proteins carrying the RIP homotypic interaction motif (RHIM)-like element is sufficient for RHIM-dependent interaction with RIPK1 and RIPK3 thus inhibiting the interaction between RIPK1 and RIPK3 (Guo H et al. 2015; Yu X et al. 2015). HSV1 RIR1 and HSV2 RIR1 are thought to block the programmed cell death responses in infected human cells by interactions with RIPK1, RIPK3 and CASP8 (Guo H et al. 2015; Mocarski ES et al. 2015).
Inputs: RIR1(1-1137) + CASP8(1-479)
Outputs: HSV1 RIR1:CASP8
Compartment: cytosol
Where:
  HSV1 RIR1:CASP8 = complex of RIR1(1-1137), CASP8(1-479)
PMID: 30504227, 25674983, 25819165, 11734559, 21107701, 26559832

Step 9: HSV1 RIR1 binds RIPK3
During infection in human cells, herpes simplex virus (HSV)-1 and HSV-2 modulate cell death pathways using the large subunit (R1) of viral ribonucleotide reductase (RIR1 or UL39) (Dufour F et al. 2011; Guo H et al. 2015; Yu X et al. 2016; Ali M et al.2019). The N-terminal region of RIR1 protein carrying the RIP homotypic interaction motif (RHIM)-like element is sufficient for RHIM-dependent interaction with receptor‐interacting protein kinase 1 (RIPK1) and receptor‐interacting protein kinase 3 (RIPK3) thus inhibiting the interaction between RIPK1 and RIPK3 (Guo H et al. 2015; Yu X et al. 2015). An intact RHIM is required for the interaction between RIPK1 and RIPK3 that occurs downstream of tumour necrosis factor receptor 1 (TNFR1) activation during the programmed cell death response known as necroptosis (Sun X et al. 2002). In addition, the large carboxyl-terminal region of HSV RIR1 protein mediates the binding to caspase 8 (CASP8) (Dufour F et al. 2011; Guo H et al. 2015). HSV RIR1 is thought to block necroptosis in infected human cells by interactions with RIPK1, RIPK3 and CASP8 (Guo H et al. 2015; Mocarski ES et al. 2015).
Inputs: RIPK3 + RIR1(1-1137)
Outputs: HSV1 RIR1:RIPK3
Compartment: cytosol
Where:
  HSV1 RIR1:RIPK3 = complex of RIPK3, RIR1(1-1137)
PMID: 30504227, 25674983, 25819165, 11734559, 21107701, 26559832

Participating genes (4): CASP8, MLKL, RIPK1, RIPK3
Severe acute respiratory syndrome-related coronavirus genes: 3a
Human alphaherpesvirus 1 strain 17 genes: RIR1
Human herpesvirus 5 strain AD169 genes: UL36
Vaccinia virus WR genes: OPG199
Cowpox virus (Brighton Red) genes: OPG199
Influenza A virus (A/Puerto Rico/8/1934(H1N1)) genes: NS

Pathway: Microbial modulation of RIPK1-mediated regulated necrosis
Reactome R-HSA-9686347

Parent pathway: Defective RIPK1-mediated regulated necrosis

Activation of receptor-interacting serine/threonine protein (RIP) kinases RIPK1 and RIPK3 coordinate an immunogenic form of programmed cell death known as regulated necrosis or necroptosis (Upton JW et al. 2017). This form of necrosis leads to anti-viral inflammation in host through cell death-associated release of damage-associated molecular patterns (DAMPs) (Nailwal H & Ka-Ming Chan F 2019; Upton JW et al. 2017). Microbial pathogens are able to modulate host regulated necrosis through different triggers and pathways. The promotion and inhibition of host cell death vary and depend on the microbe types, virulence, and phenotypes (Upton JW et al. 2010, 2012, 2017; Jaclyn S Pearson JS et al. 2017; Petrie EJ et al. 2019; Fletcher-Etherington A et al. 2020; Nailwal H & Ka-Ming Chan F 2019; ).
PMID: 28462524, 31553902, 20413098, 28085133, 30050058, 22423968